Pathway figure: HIRI is a thorny problem after liver surgery such as liver transplantation
Paper: Extracellular vesicles containing GAS6 protect the liver from ischemia-reperfusion injury by enhancing macrophage efferocytosis via MerTK-ERK-COX2 signaling. Longyu Miao, et al. Cell Death Discov. 2024;10(NA). PMC11387478, F0
Text mining of the figure suggests these Homo sapiens genes: GAS6, MERTK, PTGS2

Caption: HIRI is a thorny problem after liver surgery such as liver transplantation. In a murine model of HIRI, MSC-EVs enriched GAS6 effectively enhance macrophage efferocytosis both in vivo and in vitro through the GAS6/MerTK/ERK/COX2 signaling pathway and significantly mitigate liver injury. This image was drawn by the authors
